MNXR200930: reaction in the MetaNetX namespace

Reaction: 1'-[1,2-di-(9Z,12Z-octadecadienoyl)-sn-glycero-3-phospho]-3'-[1-(9Z,12Z-octadecadienoyl)-sn-glycero-3-phospho]-glycerol + 1-nonadecanoyl-2-(9Z,12Z-octadecadienoyl)-sn-glycero-3-phosphocholine = 1',3'-bis-[1,2-di-(9Z,12Z-octadecadienoyl)-sn-glycero-3-phospho]-glycerol + 1-nonadecanoyl-sn-glycero-3-phosphocholine
Mass and charge balanced.
Compounds:
- 1'-[1,2-di-(9Z,12Z-octadecadienoyl)-sn-glycero-3-phospho]-3'-[1-(9Z,12Z-octadecadienoyl)-sn-glycero-3-phospho]-glycerol (MNXM47066; chebi:83580), C63H110O16P2, charge -2, SMILES CCCCC/C=C\C/C=C\CCCCCCCC(=O)OC[C@@H](O)COP(=O)([O-])OCC(O)COP(=O)([O-])OC[C@@H](COC(=O)CCCCCCC/C=C\C/C=C\CCCCC)OC(=O)CCCCCCC/C=C\C/C=C\CCCCC
- 1-nonadecanoyl-2-(9Z,12Z-octadecadienoyl)-sn-glycero-3-phosphocholine (MNXM69901; chebi:172374), C45H86NO8P, charge 0, SMILES CCCCC/C=C\C/C=C\CCCCCCCC(=O)O[C@H](COC(=O)CCCCCCCCCCCCCCCCCC)COP(=O)([O-])OCC[N+](C)(C)C
- 1',3'-bis-[1,2-di-(9Z,12Z-octadecadienoyl)-sn-glycero-3-phospho]-glycerol (MNXM47092; chebi:83581), C81H140O17P2, charge -2, SMILES CCCCC/C=C\C/C=C\CCCCCCCC(=O)OC[C@H](COP(=O)([O-])OCC(O)COP(=O)([O-])OC[C@@H](COC(=O)CCCCCCC/C=C\C/C=C\CCCCC)OC(=O)CCCCCCC/C=C\C/C=C\CCCCC)OC(=O)CCCCCCC/C=C\C/C=C\CCCCC
- 1-nonadecanoyl-sn-glycero-3-phosphocholine (MNXM69885; chebi:131989), C27H56NO7P, charge 0, SMILES CCCCCCCCCCCCCCCCCCC(=O)OC[C@@H](O)COP(=O)([O-])OCC[N+](C)(C)C

The same reaction in each source database:
- Rhea 67512: 1-nonadecanoyl-sn-glycero-3-phosphocholine + 1',3'-bis-[1,2-di-(9Z,12Z-octadecadienoyl)-sn-glycero-3-phospho]-glycerol = 1-nonadecanoyl-2-(9Z,12Z-octadecadienoyl)-sn-glycero-3-phosphocholine + 1'-[1,2-di-(9Z,12Z-octadecadienoyl)-sn-glycero-3-phospho]-3'-[1-(9Z,12Z-octadecadienoyl)-sn-glycero-3-phospho]-glycerol
